Reaction: H(+) (MNXM1) + NADP(+) (MNXM5) + dTDP-beta-L-mycarose (MNXM735421) = dTDP-4-dehydro-3-methyl-2,6-dideoxy-beta-L-glucose (MNXM5144) + NADPH (MNXM738702)
Mass and charge balanced.

The same reaction in each source database:
- KEGG: dTDP-3-methyl-4-oxo-2,6-dideoxy-L-allose + NADPH + H+ <=> dTDP-L-mycarose + NADP+
- MetaCyc: dTDP-beta-L-mycarose + NADP+ <= dTDP-4-dehydro-3-C-methyl-2,6-dideoxy-beta-L-galactose + NADPH + H+
- ModelSEED: NADPH + H+ + dTDP-3-methyl-4-oxo-2,6-dideoxy-L-glucose = NADP + dTDP-L-mycarose
- ModelSEED: NADPH + H+ + dTDP-3-methyl-4-oxo-2,6-dideoxy-L-glucose = NADP + dTDP-beta-L-mycarose
- ModelSEED: NADP + dTDP-beta-L-mycarose = NADPH + H+ + dTDP-(2S,4R,6S)-4,6-dihydroxy-2,4-dimethyloxan-3-one

Names: dTDP-L-mycarose:NADP+ 4-oxidoreductase; R06436; dTDP-4-dehydro-3-methyl-2,6-dideoxy-alpha-L-galactose 4-ketoreductase; RXN-12935.c
EC numbers: 1.1.1; 1.1.1.-
Source identifiers: KEGG R06436, MetaCyc RXN-12935, ModelSEED rxn04298, ModelSEED rxn14389, ModelSEED rxn23258
MetaNetX MNXR149574
